Text mining of the figure suggests these Homo sapiens genes: FZD9, MIR324, MIR30D, MAPK13, WNT4, BMP2, KLF4, APC2, NANOG

Caption: Signaling pathway regulating pluripotency of stem cells is modified during neural differentiation. Arrowheads represent differentially expressed miRNAs, and squares—negatively regulated genes.
Paper: MicroRNA Profiling During Neural Differentiation of Induced Pluripotent Stem Cells. Katarzyna Kulcenty, et al. Int J Mol Sci. 2019 Aug;20(15):3651. PMC6696086, F5
Pathway figure: Signaling pathway regulating pluripotency of stem cells is modified during neural differentiation
